Equation: beta-D-mannopyranosyl-(1->2)-D-mannopyranose + phosphate = alpha-D-mannose 1-phosphate + D-mannose
Left side:
- beta-D-mannopyranosyl-(1->2)-D-mannopyranose [β-D-Manp-(1→2)-D-Manp]: CHEBI:62037; formula C12H22O11, charge 0; SMILES OC[C@H]1O[C@@H](O[C@@H]2C(O)O[C@H](CO)[C@@H](O)[C@@H]2O)[C@@H](O)[C@@H](O)[C@@H]1O
- phosphate [hydrogenphosphate]: CHEBI:43474; formula HO4P, charge -2; SMILES O=P([O-])([O-])O
Right side:
- alpha-D-mannose 1-phosphate [α-D-mannose 1-phosphate(2−)]: CHEBI:58409; formula C6H11O9P, charge -2; SMILES O=P([O-])([O-])O[C@H]1O[C@H](CO)[C@@H](O)[C@H](O)[C@@H]1O
- D-mannose [D-mannopyranose]: CHEBI:4208; formula C6H12O6, charge 0; SMILES OC[C@H]1OC(O)[C@@H](O)[C@@H](O)[C@@H]1O
Reaction SMILES (left to right): OC[C@H]1O[C@@H](O[C@@H]2C(O)O[C@H](CO)[C@@H](O)[C@@H]2O)[C@@H](O)[C@@H](O)[C@@H]1O.O=P([O-])([O-])O>>O=P([O-])([O-])O[C@H]1O[C@H](CO)[C@@H](O)[C@H](O)[C@@H]1O.OC[C@H]1OC(O)[C@@H](O)[C@@H](O)[C@@H]1O
Status: approved, chemically balanced.

Enzymes curated in Swiss-Prot (2 proteins, 2 organisms):
- Listeria innocua serovar 6a (strain ATCC BAA-680 / CLIP 11262): lin0857 (Q92DF6; experimental; PMID:26632508)
- Thermoanaerobacter sp. (strain X514): Teth514_1789 (B0K2C3; physiological direction left-to-right; experimental; PMID:25500577)

Literature: PMID:25500577, PMID:26632508

Enzyme classification: EC 2.4.1.339, beta-1,2-mannobiose phosphorylase
Cross-references: MetaCyc RXN-17501
Rhea entry RHEA:49404.
